Pathway for di-myo-inositol phosphate synthesis
Crystal Structure of Archaeoglobus fulgidus CTP:Inositol-1-Phosphate Cytidylyltransferase, a Key Enzyme for Di-myo-Inositol-Phosphate Synthesis in (Hyper)Thermophiles. José A. Brito, et al. J Bacteriol. 2011 May;193(9):2177-2185. PMC3133074, Fig. 1

Pathway for di-myo-inositol phosphate synthesis. The enzymes shown are CTP:l-myo-inositol-1-phosphate cytidylyltransferase (IPCT), di-myo-inositol-1,3′-phosphate synthase (DIPP synthase), and di-myo-inositol-1,3′-phosphate phosphatase (DIPP phosphatase).
